DesT regulon
Pseudomonas aeruginosa PAO1, CollecTF

Regulator gene: Q9HUS3, transcriptional regulator

Repressed targets (2):
Operon PA4889 to PA4888
  - PA4889, oxidoreductase: site AGTGAACGCTTGTTGACT at NC_002516.2:5486253-5486270, DNAse footprinting, EMSA, qPCR [quantitative real-time], Visual sequence inspection, PMID 17877713
  - desB (PA4888), acyl-CoA desaturase
